Reaction: Acid metabolite of nifedipine + S-adenosyl-L-methionine = Nitropyridine metabolite of nifedipine + S-adenosyl-L-homocysteine
Not balanced or not checked.
Compounds:
- Acid metabolite of nifedipine (MNXM1093427; biggM:nfdac)
- S-adenosyl-L-methionine (MNXM1363767; chebi:59789), C15H23N6O5S, charge 1, SMILES C[S+](CC[C@H]([NH3+])C(=O)[O-])C[C@H]1O[C@@H](N2C=NC3=C2N=CN=C3N)[C@H](O)[C@@H]1O
- Nitropyridine metabolite of nifedipine (MNXM1093429; biggM:nfdnpy)
- S-adenosyl-L-homocysteine (MNXM1102167; chebi:57856), C14H20N6O5S, charge 0, SMILES NC1=NC=NC2=C1N=CN2[C@@H]1O[C@H](CSCC[C@H]([NH3+])C(=O)[O-])[C@@H](O)[C@H]1O

The same reaction in each source database:
- BiGG: S-Adenosyl-L-methionine + Acid metabolite of nifedipine = S-Adenosyl-L-homocysteine + Nitropyridine metabolite of nifedipine

Names: Demethylation of nitropyridine metabolite of nifedipine in hepatocytes

Source identifiers: BiGG NFDDMEThr
MetaNetX MNXR159777
